ech hydrogenase subunit E
KEGG ortholog K14090
Symbol: echE
